Regulon: CueR regulon
Species: Thauera sp. MZ1T
Database: RegPrecise 3
Biological process: Copper resistance
Effector: Copper ion, (Cu+)
Regulator family: MerR
Regulator locus tag: Tmz1t_3242
Regulog: CueR - Various betaproteobacteria
Regulator type: Transcription factor
Regulation mode: activator (repressor)
Size: 1 genes in 1 operons
Method: comparative genomics reconstruction; positions are relative to the first gene's start codon

Regulated operons:
- copA. Site: ACCTTCCCACGTTGGCAAGGT at -62 (score 5.5). Genes: copA (Tmz1t_3243): Copper-translocating P-type ATPase (EC 3.6.3.4).
